AviG2, O-methyltransferase (MITE MITE0000001; uniprot Q93KW1, genpept AAK83184.1)

Organism: Streptomyces viridochromogenes Tue57
Cluster: avilamycin A, avilamycin C (MIBiG BGC0000026)
Cofactors: SAM

Reaction 1: methylation. AviG2 is responsible for methylation of the hydroxyl group at position 6 of the D-mannose moiety.
  COc1c(Cl)c(O)c(Cl)c(C)c1C(=O)O[C@H]1[C@H](O)C[C@H](O[C@H]2[C@@H](O)CC3(O[C@@H]4[C@@H](C)O[C@@H](O[C@@H]5[C@@H](O)[C@H](O[C@H]6[C@H](O)[C@H](OC)[C@H](O[C@@H]7OC[C@@H]8O[C@]9(O[C@H]8[C@H]7OC(=O)C(C)C)O[C@H](C)[C@@](O)(C(C)=O)C7OCOC79)O[C@@H]6CO)O[C@H](C)[C@@H]5OC)C[C@@]4(C)O3)O[C@@H]2C)O[C@@H]1C => COC[C@H]1O[C@@H](O[C@@H]2OC[C@@H]3O[C@]4(O[C@H]3[C@H]2OC(=O)C(C)C)O[C@H](C)[C@@](O)(C(C)=O)C2OCOC24)[C@@H](OC)[C@@H](O)[C@@H]1O[C@@H]1O[C@H](C)[C@H](OC)[C@H](O[C@H]2C[C@@]3(C)OC4(C[C@H](O)[C@H](O[C@H]5C[C@@H](O)[C@H](OC(=O)c6c(C)c(Cl)c(O)c(Cl)c6OC)[C@@H](C)O5)[C@@H](C)O4)O[C@@H]3[C@@H](C)O2)[C@H]1O
  reaction SMARTS: [#6:1]-[#8:2]-[#6:3]1:[#6:12](-[#6:13](-[#8:15]/[#6@@:16]2-[#6@@:93](\[#6:94])-[#8:92]-[#6@@:20](\[#8:21]/[#6@@:22]3-[#6@@:90](\[#6:91])-[#8:89]-[#6:26]4(-[#8:88]-[#6@@:86]5(\[#6:87])-[#6@@:28](-[#6@:29](-[#8:31]-[#6@:32](-[#6:85]-5)/[#8:33]\[#6@:34]5-[#6@@:82](\[#8:83]-[#6:84])-[#6@@:80](\[#6:81])-[#8:79]-[#6@@:37](\[#8:38]/[#6@@:39]6-[#6@@:76](\[#6:77]-[#8:78])-[#8:75]-[#6@@:45](\[#8:46]\[#6@:47]7-[#6@:55](/[#8:56]-[#6:57](-[#6:59](-[#6:61])-[#6:60])=[#8:58])-[#6@:54]8-[#6@@:50](-[#8:51]\[#6@:52]9(-[#6:74]%10-[#6:70](-[#8:71]-[#6:72]-[#8:73]-%10)-[#6@@:65](-[#6:67](=[#8:69])-[#6:68])(\[#8:66])-[#6@@:63](\[#6:64])-[#8:62]-9)-[#8:53]/8)\[#6:49]-[#8:48]-7)-[#6@@:42](\[#8:43]-[#6:44])-[#6@:40]-6\[#8:41])-[#6@@:35]-5/[#8:36])/[#6:30])\[#8:27]-4)-[#6:25]-[#6@@:23]-3/[#8:24])-[#6:19]-[#6@:17]-2\[#8:18])=[#8:14]):[#6:10](-[#6:11]):[#6:8](-[Cl:9]):[#6:6](-[#8:7]):[#6:4]:1-[Cl:5]>>[#6]-[#8:78]-[#6:77]/[#6@@:76]1-[#6@@:39](\[#8:38]\[#6@:37]2-[#6@:35](/[#8:36])-[#6@@:34](\[#8:33]/[#6@@:32]3-[#8:31]-[#6@:29](/[#6:30])-[#6@@:28]4-[#6@@:86](-[#8:88]-[#6:26]5(-[#8:27]\4)-[#8:89]-[#6@:90](/[#6:91])-[#6@@:22](\[#8:21]/[#6@@:20]4-[#8:92]-[#6@:93](/[#6:94])-[#6@@:16](\[#8:15]-[#6:13](-[#6:12]6:[#6:3](-[#8:2]-[#6:1]):[#6:4](-[Cl:5]):[#6:6](-[#8:7]):[#6:8](-[Cl:9]):[#6:10]:6-[#6:11])=[#8:14])-[#6@:17](/[#8:18])-[#6:19]-4)-[#6@@:23](\[#8:24])-[#6:25]-5)(\[#6:87])-[#6:85]-3)-[#6@@:82](\[#8:83]-[#6:84])-[#6@@:80](\[#6:81])-[#8:79]-2)-[#6@:40](/[#8:41])-[#6@:42](/[#8:43]-[#6:44])-[#6@:45](/[#8:46]\[#6@:47]2-[#6@:55](/[#8:56]-[#6:57](-[#6:59](-[#6:61])-[#6:60])=[#8:58])-[#6@:54]3-[#6@@:50](-[#8:51]\[#6@:52]4(-[#6:74]5-[#6:70](-[#8:71]-[#6:72]-[#8:73]-5)-[#6@@:65](-[#6:67](=[#8:69])-[#6:68])(\[#8:66])-[#6@@:63](\[#6:64])-[#8:62]-4)-[#8:53]/3)\[#6:49]-[#8:48]-2)-[#8:75]-1
  evidence: Knock-out studies; doi:10.1016/j.chembiol.2004.08.016

References: doi:10.1016/j.chembiol.2004.08.016, doi:10.1016/S1074-5521(01)00040-0